Unfolded Protein Response in Retinal Vascular Diseases: Implications and Therapeutic Potential Beyond Protein Folding
The Unfolded Protein Response in Retinal Vascular Diseases: Implications and Therapeutic Potential Beyond Protein Folding. Sarah X. Zhang, et al. Prog Retin Eye Res. ;0:111-131. PMC4339403, F1

Upon ER stress, IRE1 is activated by autophosphorylation and oligomerization. Activated IRE splices the mRNA encoding XBP1 to generate spliced XBP1 (XBP1s). XBP1s induces UPR target genes, thereby restoring ER homeostasis and promoting cell survival. XBP1s can bind to the VEGF promoter to regulate VEGF transcription. In addition, activated IRE1 recruits TRAF2, which, in turn, results in the activation of stress kinases, such as JNK and IKK; this leads to induction of inflammatory cytokines. Hyperactivated IRE1 degrades mRNA, such as micR-17 and netrin-1, and leads to increased pro-angiogenic factor expression.
